Reaction: N-Succinyl-L-histidine <-> N-Succinyl-D-histidine (SABIO-RK)
MetaNetX Reaction: MNXR133949

Bacillus cereus: Acting on amino acids and derivatives (EC 5.1.1), BC_0371 (Q81IL5). Source: Prediction and assignment of function for a divergent N-succinyl amino acid racemase (PMID 17603539).
  N-Succinyl-L-histidine => N-Succinyl-D-histidine; cofactor Mg2+; recombinant; pH 8, 25 °C; concentration(Mg2+) 0.01 M, Km(N-Succinyl-L-histidine) 0.011 M, kcat/Km(N-Succinyl-L-histidine) 240 M^-1 s^-1, kcat 2.7 s^-1
Geobacillus kaustophilus: Acting on amino acids and derivatives (EC 5.1.1), menC (Q5L1G9). Source: Evolution of enzymatic activities in the enolase superfamily: N-succinylamino acid racemase and a new pathway for the irreversible conversion of D- to L-amino acids (PMID 16584181).
  N-Succinyl-L-histidine => N-Succinyl-D-histidine; recombinant; pH 7.9, 25 °C; Km(N-Succinyl-L-histidine) 0.0038 ± 0.0013 M, kcat 2 ± 0.2 s^-1, kcat/Km(N-Succinyl-L-histidine) 530 ± 40 M^-1 s^-1